# MerR - Alteromonadales

Organism: Alteromonadales
Source: RegPrecise 3
Regulator type: Transcription factor
Regulation mode: activator
Genomes: Idiomarina loihiensis L2TR (3 genes); Idiomarina baltica OS145 (3 genes); Alteromonas macleodii 'Deep ecotype' (10 genes)
Most common sites: CTTCCGTAGTGAGGTACGGGTT, CTTCCGTAGTGAGGTACGGGTC, ACTCCGTACTTAGGTACATGCA, ACAGCGTACATTAGTACGGCAT, ACTCGGTACCACGGTACTGAGT, ACTCCGTACAATGGTACGGCGT

Regulated gene orthologs, most conserved first:
- merA (Mercuric ion reductase (EC 1.16.1.1)): 3 of 3 genomes (IL1646, OS145_03823, MADE_02949)
- merT (Mercury uptake inner membane protein): 2 of 3 genomes (IL1644, OS145_03813)
- merP (Periplasmic mercury(+2) binding protein): 2 of 3 genomes (IL1645, OS145_03818)
- merT2 (Mercury uptake inner membane protein): 1 of 3 genomes (MADE_01411)
- merP2 (Periplasmic mercury(+2) binding protein): 1 of 3 genomes (MADE_01410)
- merC2 (Mercury uptake inner membane protein): 1 of 3 genomes (MADE_01409)
- merA2 (Mercuric ion reductase (EC 1.16.1.1)): 1 of 3 genomes (MADE_01408)
- merD2 (Mercuric resistance operon coregulator): 1 of 3 genomes (MADE_01407)
- merT4 (Mercury uptake inner membane protein): 1 of 3 genomes (MADE_02957)
- merT3 (Mercury uptake inner membane protein): 1 of 3 genomes (MADE_02959)
- merP3 (Periplasmic mercury(+2) binding protein): 1 of 3 genomes (MADE_02958)
- merB (Organomercurial lyase): 1 of 3 genomes (MADE_02948)

Biological process: Mercury resistance
Effector: Mercury ion, (Hg2+)
Regulator family: MerR
